kojibiose degradation (MetaCyc pathway; reactions matched in BKMS-react)

1. 2-alpha-D-glucosyl-D-glucose + phosphate = D-glucose + beta-D-glucose 1-phosphate
   enzyme: kojibiose phosphorylase (EC 2.4.1.230) [Escherichia coli K-12 ycjT]; nigerose phosphorylase (EC 2.4.1.279)
   note: natural substrates
   ids: KEGG R07264; MetaCyc 2.4.1.230-RXN; BRENDA BR48050,BS452084
2. beta-D-Glucose 1-phosphate = beta-D-glucose 6-phosphate
   enzyme: phosphoglucosamine mutase (EC 5.4.2.10) [Escherichia coli K-12 glmM; Bacillus subtilis subsp. subtilis str. 168 glmM]; beta-Phosphoglucomutase (EC 5.4.2.6) [Escherichia coli K-12 ycjU; Bacillus subtilis subsp. subtilis str. 168 yvdM]
   note: natural substrates
   ids: KEGG R02728; MetaCyc BETA-PHOSPHOGLUCOMUTASE-RXN; SABIO-RK 2618; BRENDA BR22
Gene names in square brackets are Swiss-Prot proteins with that EC number.